hypothetical protein (PA2074)

Organism: Pseudomonas aeruginosa PAO1
Location: Cytoplasmic
General function: nitrogen compound metabolic process
Specific function: hydrolase activity, acting on carbon-nitrogen (but not peptide) bonds